Gbp3: innate immunity interactions
Curated in InnateDB. Organism: Mus musculus.

Irf8 interacts with Gbp3 (physical association; Gbp3 dna). chromatin immunoprecipitation array, macrophage, ascites, PMID 21731497
Nfkb1 interacts with Gbp3 (transcriptional regulation; Gbp3 dna). chromatin immunoprecipitation assay, monocyte, bone marrow, PMID 21343618